Pathway: L-methionine biosynthesis via salvage pathway
Organism: Esox lucius (Northern pike)

Class: Amino-acid biosynthesis

Sub-pathway: L-methionine from S-methyl-5-thio-alpha-D-ribose 1-phosphate
Step 2 of 6: Methylthioribulose-1-phosphate dehydratase, gene apip, UniProt C1BYA3, EC 4.2.1.109
  5-(methylsulfanyl)-D-ribulose 1-phosphate = 5-methylsulfanyl-2,3-dioxopentyl phosphate + H2O [RHEA:15549]
  Cofactors: Zn(2+)
  Location: Cytoplasm
  Evidence for the pathway: by sequence model
